# N-Methyl-2,3,7,8-tetramethoxybenzophenanthridine-6(5H)-one
KEGG compound C12224

Properties:
  Formula: C22H21NO5
  Exact mass: 379.142
  Mol weight: 379.4058

Cross-references:
  PubChem: 14369
  ChEBI: 31884
  NIKKAJI: J2.781.609F
